Pathway: agmatine biosynthesis
Organism: Shewanella baltica (strain OS195)

Class: Amine and polyamine biosynthesis

Sub-pathway: agmatine from L-arginine
Step 1 of 1: Biosynthetic arginine decarboxylase, gene speA (Sbal195_1805), UniProt A9KY70, EC 4.1.1.19
  L-arginine + H(+) = agmatine + CO2 [RHEA:17641]
  Cofactors: Mg(2+), pyridoxal 5'-phosphate
  Function: Catalyzes the biosynthesis of agmatine from arginine.
  Evidence for the pathway: by sequence model
